ACTA2 (actin, alpha 2, smooth muscle, aorta)
Signalling relations curated in SPIKE. Organism: Homo sapiens.

- Member of: Actin (family)
- Upstream: TP53 activates (+) ACTA2 by transcription regulation [Feng 2007, PMID 17409411]
- Interacts with: CFL1 (IP) [PMID 16713569]; ACTN2 (Y2H) [PMID 17145710]; EGFR [PMID 19531499]; MYL1 (IP) [PMID 16189514]; TTN (Y2H) [PMID 17145710]; TSC1 (Y2H) [PMID 17355907]; CCT5 (IP) [PMID 16189514]